# VHL-Elongin C-Elongin B E3 ubiquitin ligase complex
Organism: Drosophila melanogaster
Complex Portal accession: CPX-2561
Also called: Vhl-EloC-EloB complex

E3 ubiquitin ligase complex which targets the sima/Hif1a (Q24167) transcriptional regulator of the adaptive response to hypoxia for ubiquitination and subsequent degradation.

Gene Ontology: Cul2-RING ubiquitin ligase complex (GO:0031462); ubiquitin protein ligase activity (GO:0061630); positive regulation of proteasomal ubiquitin-dependent protein catabolic process (GO:0032436)

Components:
1. EloB (Elongin-B, UniProt O44226)
2. EloC (Elongin-C, UniProt Q7JWD6)
3. Vhl (Protein Vhl, UniProt Q9V3C1)
4. Cul2 (UniProt Q9V9R2)
5. Roc1a (RING-box protein 1A, UniProt Q9W5E1)

EC: 2.3.2.27
Evidence: biological system reconstruction evidence based on inference from background scientific knowledge used in manual assertion (ECO:0005547)
References: PMID 25310726, PMID 11006129